Pathway figure: Synthesis of labeled compounds
Paper: Sex pheromone biosynthetic pathway for disparlure in the gypsy moth, Lymantria dispar. Russell A. Jurenka, et al. Proc Natl Acad Sci U S A. 2003 Feb 4;100(3):809-814. PMC298683, F1

Caption: Synthesis of labeled compounds. Reagents and conditions: (a) Trityl chloride/pyridine/25°C/24 h (95%); (b) n-BuLi/THF/0°C, then 1-iodo-3-methylbutane/HMPA/0–25°C/2 h (92%); (c) D2/RhCl(PPh3)3/benzene/25°C/36 h (99%); (d) MeOH/CHCl2COOH/25°C/48 h (90%); (e) NBS/DMF/Ph3P/25°C/1 h, then MeOH/25°C/5 min (75%); (f) 1, Ph3P/CH3CN/reflux/24 h; 2, n-BuLi/THF/HMPA/–50°C/30 min, then 13,15-dioxahexadecanal/THF/–78°C/1 h, then 25°C/3 h (60%); (g) H2/Pd/CmeOH/25°C/48 h (90%); (h) PDC/DMF/25°C/48 h (70–75%); (i) 1, Ph3P/CH3CN/reflux/24 h; 2, n-BuLi/THF/HMPA/–50°C/30 min, then undecanal/THF/–78°C/1 h, then 25°C/3 h (69%).
